Organism: Fusarium sp. FN080326
Core enzymes: PKS-NRPS

Genes, in cluster order
- fsa1 (BAR40283.1): polyketide synthase-nonribosomal peptide synthetase Fsa1
- fsa2 (BAR40284.1): Diels-Alderase Fsa2
- fsa3 (BAR40285.1): trans-acting enoylreductase Fsa3
- fsa4 (BAR40286.1): methyltransferase Fsa4
- fsa5 (BAR40287.1): transcription factor Fsa5
- fsa6 (BAR40288.1): transcription factor Fsa6
- fsa7 (BAR40289.1): major facilitator superfamily transporter Fsa7

References: PMID 25770422, doi:10.1016/j.bbrc.2015.03.011

The cluster makes fusarisetin A (FunBGCs FBGC00265).